Kinetic measurements of one enzymatic reaction
Rattus norvegicus: bile acid-CoA:amino acid N-acyltransferase (EC 2.3.1.65), Baat (Q63276). Source: Purification and characterization of bile acid-CoA:amino acid N-acyltransferase from rat liver (PMID 624713).
  - forward direction; tissue liver; rate law Michaelis-Menten; pH 7.2, 30 °C; Vmax 7.133e-05 mol s^-1 g^-1, concentration(Deoxycholoyl-CoA) 5e-05 M, Km(beta-Alanine) 0.175 M

Reaction: beta-Alanine + Deoxycholoyl-CoA <-> Coenzyme A + Deoxycholoyl-3-aminopropanoic acid (SABIO-RK)